Adenylate cyclases
Organism: Homo sapiens
Source: HGNC, mainclass

Members (10):
1. ADCY1, ADCY10, ADCY2, ADCY3, ADCY4, ADCY5, ADCY6, ADCY7, ADCY8, ADCY9